Reaction catalysed:
- testosterone + NAD(+) = androst-4-ene-3,17-dione + NADH + H(+)
- testosterone + NADP(+) = androst-4-ene-3,17-dione + NADPH + H(+)
Rhea reactions: testosterone + NAD(+) = androst-4-ene-3,17-dione + NADH + H(+) (RHEA:14929); testosterone + NADP(+) = androst-4-ene-3,17-dione + NADPH + H(+) (RHEA:14981)
Pathways recorded on its proteins:
- Steroid metabolism (9)
- Steroid biosynthesis; estrogen biosynthesis (2)

Swiss-Prot proteins (15 in 10 organisms):
- Bos taurus (Bovine): AKR1C4 (P52898)
- Comamonas testosteroni (Pseudomonas testosteroni): P19871
- Drosophila melanogaster (Fruit fly): scu (O18404)
- Homo sapiens (Human): AKR1C1 (Q04828), AKR1C2 (P52895), AKR1C4 (P17516), HSD17B1 (P14061)
- Klebsiella aerogenes (Enterobacter aerogenes): NUT96_16600 (P0DX23)
- Macaca fascicularis (Crab-eating macaque) (Cynomolgus monkey): AKR1C1 (Q95JH7), AKR1C4 (Q95JH5)
- Macaca fuscata fuscata (Japanese macaque): AKR1C1 (Q95JH6), AKR1C4 (Q95JH4)
- Mus musculus (Mouse): Hsd17b1 (P51656)
- Mycolicibacterium neoaurum (Mycobacterium neoaurum): MN2019_09805 (P0DX24)
- Pongo abelii (Sumatran orangutan) (Pongo pygmaeus abelii): AKR1C1 (Q5REQ0)

This is EC 1.1.1.51, 3(or 17)beta-hydroxysteroid dehydrogenase.
Class: Oxidoreductases (EC 1.-.-.-) > Acting on the CH-OH group of donors (EC 1.1.-.-) > With NAD(+) or NADP(+) as acceptor (EC 1.1.1.-)
Comments:
- Also acts on other 3beta- or 17beta-hydroxysteroids (cf. EC 1.1.1.209).
